Pathway: fatty acid biosynthesis
Organism: Synechococcus sp. (strain CC9902)

Class: Lipid metabolism

Member: Acyl carrier protein, gene acpP (Syncc9902_0170), UniProt Q3B0I3
  Location: Cytoplasm
  Function: Carrier of the growing fatty acid chain in fatty acid biosynthesis.
  Evidence for the pathway: by sequence model
